Expression patterns of genes involved in phenylpropanoid biosynthetic pathway, flavonoid biosynthetic pathway, and anthocyanin specific biosynthetic pathway
Comparative transcriptomics and targeted metabolomics reveal mechanisms of leaf greenness retention during tobacco (Nicotiana tabacum L.) air-curing. Pengfei Chang, et al. BMC Plant Biol. 2026;26(NA). PMC13227644, F8

Expression patterns of genes involved in phenylpropanoid biosynthetic pathway, flavonoid biosynthetic pathway, and anthocyanin specific biosynthetic pathway. Green color to red color represents relatively low to high gene expression levels. 4CL, 4-Coumarate:CoA Ligase; ANS, Anthocyanidin Synthase; C4H, Cinnamate 4-Hydroxylase); CHI, Chalcone Isomerase; CHS, Chalcone Synthase; DFR, Dihydroflavonol 4-Reductase; F3′5’H, Flavonoid 3',5'-Hydroxylase; F3’H, Flavonoid 3'-Hydroxylase; F3H, Flavanone 3-Hydroxylase; PAL, Phenylalanine Ammonia-Lyase; UFGT, UDP-Glucose:Flavonoid 3-O-Glucosyltransferase
